MNXR122459: reaction in the MetaNetX namespace

Reaction: beta-Peltatin A methyl ether (MNXM13301) + a reduced two electron carrier (MNXM36) + O2 (MNXM735438) = 5-Methoxypodophyllotoxin (MNXM14987) + Acceptor (MNXM8975) + H2O (WATER)
Not balanced or not checked.
Compounds:
- beta-Peltatin A methyl ether (MNXM13301; chebi:10437), C23H24O8, charge 0, SMILES COC1=CC([C@@H]2C3=C(C[C@H]4COC(=O)[C@@H]42)C(OC)=C2OCOC2=C3)=CC(OC)=C1OC
- a reduced two electron carrier (MNXM36; metacycM:Donor-H2), H4*, charge 0, SMILES [H][*]([H])([H])[H]
- O2 (MNXM735438; chebi:15379), O2, charge 0, SMILES O=O
- 5-Methoxypodophyllotoxin (MNXM14987; chebi:188507), C23H24O9, charge 0, SMILES COC1=CC([C@@H]2C3=C(C(OC)=C4OCOC4=C3)[C@H](O)[C@H]3COC(=O)[C@H]23)=CC(OC)=C1OC
- Acceptor (MNXM8975; keggC:C00028)
- H2O (WATER; mnx:WATER), H2O, charge 0, SMILES [H]O[H]
EC numbers: 1

The same reaction in each source database:
- MetaCyc RXN-8738: beta-peltatin-A methyl ether + dioxygen + a reduced two electron carrier => 6-methoxypodophyllotoxin + H2O + an oxidized electron carrier
- ModelSEED rxn41836: O2 + beta-Peltatin A methyl ether + Donor-H2 = H2O + Acceptor + 6-methoxypodophyllotoxin
